# Muscarinic cholinergic receptor antagonist
KEGG drug group DG01491
Also called: Anticholinergic agent

Class:
* Neuropsychiatric agent

Members:
* Pirenzepine
* D08389  Pirenzepine (USAN/INN)
* D01297  Pirenzepine hydrochloride (USAN)
* D05276  Pirenzepine hydrochloride hydrate (JP18)  <JP>
* Oxyphencyclimine
* D08325  Oxyphencyclimine (INN)
* D01006  Oxyphencyclimine hydrochloride (JAN)
* D07076  Camylofin (INN)
* Mebeverine
* D08160  Mebeverine (INN)
* D04868  Mebeverine hydrochloride (USAN)
* Dicycloverine
* D07820  Dicycloverine (INN)
* D00717  Dicyclomine hydrochloride (JAN/USP)  <US>
* Dihexyverine
* D07821  Dihexyverine (INN)
* D03824  Dihexyverine hydrochloride (USAN)
* Piperidolate
* D08382  Piperidolate (INN)
* D01165  Piperidolate hydrochloride (JAN)  <JP>
* Glycopyrronium
* D10938  Glycopyrronium (USAN)
* D00540  Glycopyrrolate (USP); Glycopyrronium bromide (JAN/INN)  <JP/US>
* D10939  Glycopyrronium tosylate (USAN); Glycopyrronium tosilate hydrate (JAN)  <JP/US>
* Propantheline
* C07506  Propantheline
* D00481  Propantheline bromide (JP18/USP/INN)  <JP>
* Methantheline
* C07849  Methantheline
* D00721  Methanthelinium bromide (INN)
* Tridihexethyl
* C07861  Tridihexethyl
* D00723  Tridihexethyl chloride (BAN)
* Isopropamide
* C07055  Isopropamide
* D01005  Isopropamide iodide (JAN/USP/INN)
* Hexocyclium
* C07811  Hexocyclium
* D01003  Hexocyclium metilsulfate (INN)
* Mepenzolate
* C07818  Mepenzolate
* D00720  Mepenzolate bromide (JP18/INN)  <JP>
* Tiemonium
* D01201  Tiemonium iodide (JAN/INN)
* D08595  Tiemonium methylsulfate
* D01377  Prifinium bromide (JAN/INN)
* Timepidium bromide
* C12768  Timepidium bromide
* D02535  Timepidium bromide hydrate (JP18)  <JP>
* D01538  Valethamate bromide (JAN)
* Atropine
* D00113  Atropine (USP)  <US>
* D02069  Atropine sulfate (JP18/USP)  <JP/US>
* Hyoscyamine
* D00147  Hyoscyamine (USP)
* D00719  Hyoscyamine sulfate (USP)
* D01648  Hyoscyamine methylbromide (JAN)
* D04479  Hyoscyamine hydrobromide (USP)
* D01451  Scopolamine butylbromide (JP18)  <JP>
* Methylatropine
* D01077  Methylatropine nitrate (USAN); Atropine methonitrate (JAN/INN)
* D03814  Atropine methylbromide (JAN)
* D01976  N-Methylscopolamine methylsulfate (JAN)
* D07951  Fentonium bromide (INN)
* D07099  Cimetropium bromide (JAN/INN)
* Homatropine
* C07814  Homatropine
* D01004  Homatropine hydrobromide (JP18/USP)
* D02070  Homatropine methylbromide (USP)
* D08838  Acotiamide hydrochloride (USAN); Acotiamide hydrochloride hydrate (JAN)  <JP>
* Scopolamine
* D00138  Scopolamine (INN)  <US>
* D02071  Scopolamine hydrobromide (USP); Scopolamine hydrobromide hydrate (JP18)
* Oxybutynin
* D00465  Oxybutynin (USAN/INN)  <US>
* D00722  Oxybutynin chloride (USP); Oxybutynin hydrochloride (JP18)  <JP/US>
* Propiverine
* D08441  Propiverine (INN)
* D01007  Propiverine hydrochloride (JP18)  <JP>
* Tolterodine
* D00646  Tolterodine (USAN/INN)
* D01148  Tolterodine tartrate (JAN/USP)  <US>
* Solifenacin
* D08522  Solifenacin (INN)
* D01269  Solifenacin succinate (JAN/USAN/INN)  <JP/US>
* D01103  Trospium chloride (JAN/USP/INN)  <US>
* Darifenacin
* D03654  Darifenacin (USAN/INN)
* D01699  Darifenacin hydrobromide (JAN/USAN)  <US>
* Fesoterodine
* D07226  Fesoterodine (INN)
* D08923  Fesoterodine fumarate (JAN/USAN)  <JP/US>
* D06273  Imidafenacin (JAN/INN)  <JP>
* Chlorpromazine
* D00270  Chlorpromazine (USP/INN)
* D00789  Chlorpromazine hydrochloride (JP18/USP)  <JP/US>
* D03274  Chlorpromazine hibenzate (JAN)
* D04034  Chlorpromazine phenolphthalinate (JAN)  <JP>
* D09819  Chlorpromazine tannate (JAN)
* D02212  Ipratropium bromide (USP); Ipratropium bromide hydrate (JP18)  <JP/US>
* D01946  Oxitropium bromide (JAN/INN)
* D01929  Tiotropium bromide hydrate (JAN)  <JP/US>
* D08837  Aclidinium bromide (JAN/USAN/INN)  <JP/US>
* Umeclidinium
* D10180  Umeclidinium (USAN)
* D10181  Umeclidinium bromide (JAN/USAN)  <JP/US>
* D07406  Pimethixene (INN)
* Cyclopentolate
* D07759  Cyclopentolate (INN)
* D01002  Cyclopentolate hydrochloride (JP18/USP)  <JP/US>
* D00397  Tropicamide (JP18/USP/INN)  <JP/US>
* D01875  Tiquizium bromide (JAN/INN)  <JP>
* D10989  Sofpironium bromide (JAN/USAN/INN)  <JP/US>
* D00715  Methscopolamine bromide (USP); Hyoscine methobromide (INN)  <US>
* Pipethanate
* D08384  Pipethanate (INN)
* D01521  Pipethanate hydrochloride (JAN)
* Benzetimide
* D07513  Benzetimide (INN)
* D03087  Benzetimide hydrochloride (USAN)
* Anticholinergic antiparkinson agent
* DG00851  Trihexyphenidyl
* D08638  Trihexyphenidyl (INN)
* D00787  Trihexyphenidyl hydrochloride (JP18/USP)  <JP/US>
* DG00852  Biperiden
* D00779  Biperiden (JAN/USP/INN)
* D02246  Biperiden hydrochloride (JP18/USP)  <JP>
* D02247  Biperiden lactate (JAN/USP)  <JP>
* DG00853  Metixene
* D08209  Metixene (INN)
* D01871  Methixene hydrochloride (USAN); Metixene hydrochloride (JAN)
* DG00854  Procyclidine
* D08425  Procyclidine (INN)
* D00782  Procyclidine hydrochloride (USP)
* DG00855  Profenamine
* D08426  Profenamine (INN)
* D01118  Profenamine hydrochloride (JAN)
* D03276  Profenamine hibenzate (JAN)
* DG00856  Dexetimide
* D03711  Dexetimide (USAN/INN)
* D07804  Dexetimide hydrochloride
* D07301  Phenglutarimide (INN)
* DG00857  Mazaticol
* D08157  Mazaticol (INN)
* D03264  Mazaticol hydrochloride hydrate (JAN)
* D07302  Bornaprine (INN)
* DG00858  Tropatepine
* D07303  Tropatepine (INN)
* D08653  Tropatepine hydrochloride
* DG01252  Orphenadrine
* D08305  Orphenadrine (INN)
* D00774  Orphenadrine citrate (USP)  <US>
* D02599  Orphenadrine hydrochloride
* DG00859  Benzatropine
* D07511  Benzatropine (INN)
* D00778  Benztropine mesylate (USP); Benztropine mesilate (JAN)  <US>
* D04087  Ethybenztropine (USAN); Etybenzatropine (INN)
* DG01272  Piroheptine
* D08395  Piroheptine (INN)
* D01231  Piroheptine hydrochloride (JAN)  <JP>
* D01491  Butropium bromide (JP18/INN)
* D00232  Anisotropine methylbromide (USAN); Octatropine methylbromide (INN); Methyloctatropine bromide (JAN)
* D00716  Clidinium bromide (USP/INN)
* D01315  Methylbenactyzium bromide (JP18/INN)
* D01359  Etomidoline (JAN/INN)
* D01463  Diponium bromide (JAN/INN)
* D01600  Diphenylpiperidinomethyldioxolan iodide (JAN)
* D01815  Oxapium iodide (JP18/INN)
* D02417  Flutropium bromide (JAN)
* D02876  Alvameline maleate (USAN)
* D04057  Esoxybutynin chloride (USAN)
* D04116  Eucatropine hydrochloride (USP XXXII)
* D09402  Darotropium bromide (USAN/INN)
